Target: TXNDC5
Organism: Homo sapiens
Identifier: Q8NBS9
Protein name: Thioredoxin domain-containing protein 5

Regulation collected from pathway and interaction resources:
- Transcription factors without a cited paper, each regulates transcription of TXNDC5: MYC [HOCOMOCO, JASPAR, RegNetwork, TRED, DoRothEA confidence C]

Intercellular roles and location: ecm, extracellular, intracellular